Methionine (Met) metabolic cycle
B-vitamin deficiency is protective against DSS-induced colitis in mice. Nancy M. Benight, et al. Am J Physiol Gastrointest Liver Physiol. 2011 Aug;301(2):G249-G259. PMC3154603, F1

Methionine (Met) metabolic cycle. Met is converted to homocysteine Hcys via a series of enzymatic reactions in a process known as transmethylation (TM). Met is first converted to S-adenosylmethionine (SAM). SAM has 2 possible fates: it is the major methyl donor for methylation reactions or it is used for polyamine synthesis. Upon its use for polyamines, SAM produces methylthioadenosine (MTA), whose disposal generates Met and adenine via a salvage pathway. When used as a methyl donor group, SAM forms S-adenosylhomocysteine (SAH). SAH is converted by a reversible reaction to Hcys, which can be disposed via 2 pathways. In remethylation (RM) via methionine synthase, 5-methyl-tetrahydrofolate (5-MTHF) donates the methyl group, and vitamin B12 is a required cofactor. Transsulfuration (TS) occurs only in a limited number of organs, and it disposes of Hcys via 2 enzymatic reactions that require vitamin B6 as a cofactor. The products of TS are cysteine and α-ketobutyrate, which enters into the tricarboxylic acid (TCA) cycle and ultimately produces CO2. This diagram also illustrates the isotopic tracer used for the infusion studies and their metabolic fate. The isotopomer used in this study was [1-13C; methyl-2H3]methionine. This is converted via TM to [1-13C]homocysteine. This labeled homocysteine can enter TS and ultimately produce 13CO2 via the TCA cycle or enter RM to form [1-13C]methionine (not shown). THF, tetrahydrofolate.
